Target: KCNN1
Organism: Homo sapiens
Identifier: Q92952
Protein name: Small conductance calcium-activated potassium channel protein 1

Regulation collected from pathway and interaction resources:
EGFR (Epidermal growth factor receptor) activates KCNN1 [PhosphoSite, SIGNOR, iPTMnet; PMID 23496660]
Signalling regulators without a cited paper, each inhibits KCNN1: LTK [Wang]
90872293 activates KCNN1 [SIGNOR; PMID 18955585]
94880 activates KCNN1 [SIGNOR; PMID 18955585]
Phosphorylation at Tyr109 by EGFR [PhosphoSite, SIGNOR; PMID 23496660]

Intercellular roles and location: intracellular, ion channel, peripheral, receptor, transmembrane, transporter